Reaction: Riboflavin-5-phosphate + 2-Hydroxyoctanoate <-> Reduced FMN + 2-Oxooctanoate (SABIO-RK)

Pseudomonas putida: (S)-mandelate dehydrogenase (EC 1.1.99.31), mdlB (P20932). Source: Role of glycine 81 in (S)-mandelate dehydrogenase from Pseudomonas putida in substrate specificity and oxidase activity (PMID 15311930).
  2-Hydroxyoctanoate + Riboflavin-5-phosphate => 2-Oxooctanoate + Reduced FMN; recombinant; pH 7.5, 20 °C; kcat 0.5 ± 0.06 s^-1, Km(2-Hydroxyoctanoate) 0.0008 ± 0.0001 M
  Riboflavin-5-phosphate + 2-Hydroxyoctanoate => 2-Oxooctanoate + Reduced FMN